MNXR159479: Hydroxylation of lovastatin-hydroxyacid form to 6-beta-hydroxy-lovastatin-acid form

Reaction: H(+) + 7-[2,6-dimethyl-8-(2-methyl-1-oxobutoxy)-1,2,6,7,8,8a-hexahydronaphthalen-1-yl]-3,5-dihydroxyheptanoic acid + O2 + NADPH = NADP(+) + 6'-beta-hydroxy-lovastatin-acid form + H2O
Mass and charge balanced.
Compounds:
- H(+) (MNXM1; mnx:PROTON), H, charge 1, SMILES [H+]
- 7-[2,6-dimethyl-8-(2-methyl-1-oxobutoxy)-1,2,6,7,8,8a-hexahydronaphthalen-1-yl]-3,5-dihydroxyheptanoic acid (MNXM489298; chebi:94971), C24H38O6, charge 0, SMILES CCC(C)C(=O)OC1CC(C)C=C2C=CC(C)C(CCC(O)CC(O)CC(=O)O)C21
- O2 (MNXM735438; chebi:15379), O2, charge 0, SMILES O=O
- NADPH (MNXM738702; chebi:57783), C21H26N7O17P3, charge -4, SMILES NC(=O)C1=CN([C@@H]2O[C@H](COP(=O)([O-])OP(=O)([O-])OC[C@H]3O[C@@H](N4C=NC5=C4N=CN=C5N)[C@H](OP(=O)([O-])[O-])[C@@H]3O)[C@@H](O)[C@H]2O)C=CC1
- NADP(+) (MNXM5; chebi:58349), C21H25N7O17P3, charge -3, SMILES NC(=O)C1=CC=C[N+]([C@@H]2O[C@H](COP(=O)([O-])OP(=O)([O-])OC[C@H]3O[C@@H](N4C=NC5=C4N=CN=C5N)[C@H](OP(=O)([O-])[O-])[C@@H]3O)[C@@H](O)[C@H]2O)=C1
- 6'-beta-hydroxy-lovastatin-acid form (MNXM744464; biggM:6hlvstacid), C24H38O7, charge 0, SMILES CCC(C)C(=O)OC1CC(C)(O)C=C2C=CC(C)C(CCC(O)CC(O)CC(=O)O)C21
- H2O (WATER; mnx:WATER), H2O, charge 0, SMILES [H]O[H]

The same reaction in each source database:
- BiGG LVSTACOXD6Hhep (Hydroxylation of lovastatin-hydroxyacid form to 6-beta-hydroxy-lovastatin-acid form): H2O H2O + Nicotinamide adenine dinucleotide phosphate + 6'-beta-hydroxy-lovastatin-acid form = H+ + Nicotinamide adenine dinucleotide phosphate - reduced + O2 O2 + Lovastatin-hydroxyacid form
